MANNOSE (cpd27437) in ModelSEED biochemistry

formula C6H12O6, charge 0, mass 180.0; SMILES O=C[C@@H](O)[C@@H](O)[C@H](O)[C@H](O)CO; InChIKey GZCGUPFRVQAUEE-KVTDHHQDSA-N

MetaCyc MANNOSE

Formed in:
- NAD + D-Mannitol <=> NADH + H+ + MANNOSE (rxn16872, EC 1.1.1.255)
- O2 + D-Mannitol => H2O2 + MANNOSE (rxn16899, EC 1.1.3.40)
- H2O + CPD-171 <=> H+ + DOLICHOLP + MANNOSE (rxn17878, EC 3.1.4.49)
- H2O + Mannosyl9-Nacetylglucosaminyl2 <=> MANNOSE + Mannosyl8-Nacetylglucosaminyl2 (rxn17901, EC 3.2.1.113)
- H2O => MANNOSE (rxn17917, EC 3.2.1.137)
- (nothing) => MANNOSE (rxn17942, EC 3.2.1.163)
- H2O + Mannan <=> 16-Alpha-D-Mannan-Backbones + MANNOSE (rxn17992, EC 3.2.1.77)
- H2O + GDP-mannose => GDP + H+ + MANNOSE (rxn19770, EC 3.2.1.-)
- O2 + 1,5-Anhydro-D-mannitol + Reduced-Flavoproteins <=> H2O + H+ + MANNOSE + Oxidized-Flavoproteins (rxn23353, EC 1.14.14.1)
- H2O + Mannose-6-phosphate <=> Phosphate + MANNOSE (rxn43422)
- H2O + D-Mannose1-phosphate <=> Phosphate + MANNOSE (rxn46937)
- MANNOSE [outside] <=> MANNOSE [inside] (rxn58422)
- Na+ [outside] + MANNOSE [outside] <=> Na+ [inside] + MANNOSE [inside] (rxn58477)
Consumed in:
- ATP + MANNOSE <=> ADP + H+ + D-mannose-6-phosphate (rxn20176, EC 2.7.1.7)
- MANNOSE <=> D-Fructose (rxn20180, EC 5.3.1.7)
- Phosphoenolpyruvate [inside] + MANNOSE [outside] => Pyruvate [inside] + D-mannose-6-phosphate [inside] (rxn29069)
- ATP + MANNOSE <=> ADP + H+ + D-Hexose 6-phosphate (rxn38884, EC 2.7.1.1)
- H+ [inside] + MANNOSE [outside] + PTSH-PHOSPHORYLATED [inside] <=> Protein-Histidines [inside] + Mannose-6-phosphate [inside] (rxn45911)